Pathway: dimethylallyl diphosphate biosynthesis
Organism: Haemophilus ducreyi (strain 35000HP / ATCC 700724)

Class: Isoprenoid biosynthesis

Sub-pathway: dimethylallyl diphosphate from (2E)-4-hydroxy-3-methylbutenyl diphosphate
Step 1 of 1: 4-hydroxy-3-methylbut-2-enyl diphosphate reductase, gene ispH (HD_0064), UniProt Q7VPK4, EC 1.17.7.4
  isopentenyl diphosphate + 2 oxidized [2Fe-2S]-[ferredoxin] + H2O = (2E)-4-hydroxy-3-methylbut-2-enyl diphosphate + 2 reduced [2Fe-2S]-[ferredoxin] + 2 H(+) [RHEA:24488]
  dimethylallyl diphosphate + 2 oxidized [2Fe-2S]-[ferredoxin] + H2O = (2E)-4-hydroxy-3-methylbut-2-enyl diphosphate + 2 reduced [2Fe-2S]-[ferredoxin] + 2 H(+) [RHEA:24825]
  Cofactors: [4Fe-4S] cluster
  Function: Catalyzes the conversion of 1-hydroxy-2-methyl-2-(E)-butenyl 4-diphosphate (HMBPP) into a mixture of isopentenyl diphosphate (IPP) and dimethylallyl diphosphate (DMAPP). Acts in the terminal step of the DOXP/MEP pathway for isoprenoid precursor biosynthesis.
  Evidence for the pathway: by sequence model
